A drug

## Properties
  Formula: C24H29FN6
  Exact mass: 420.2438
  Mol weight: 420.53

## Efficacy
  Antineoplastic, Mitogen-activated protein kinase inhibitor

## Targets
  P38

The drug described above: Ralimetinib (USAN/INN)
KEGG drug D10658

## Classification
  Target-based classification of drugs > Protein kinases > Serine/threonine kinases > CMGC group > P38

## Comment
  Chemical structure group: DG01847

## Cross-references
  CAS: 862505-00-8
  PubChem: 254741619
  PDB-CCD: YXT[PDBj]
